COQ7 (Homo sapiens): relations recorded in Recon X
Pathway Commons derived these pairs by rule from the database's reactions. Any PMIDs belong to those reactions, and may not test the pair.

COQ7 catalyses a step that precedes the step catalysed by COQ3 [PMID 1965190, 7380842, 10501970, 10777520, 11051212].
COQ7 controls consumption of 2-decaprenyl-6-methoxy-3-methyl-1,4-benzoquinone [PMID 1965190, 7380842, 11051212].
COQ7 controls production of 3-demethylubiquinone-10 [PMID 1965190, 7380842, 11051212].